# [amino group carrier protein]-ornithine hydrolase
EC 3.5.1.132
Class: Hydrolases > Acting on carbon-nitrogen bonds, other than peptide bonds > In linear amides
Systematic name: [amino group carrier protein]-C-terminal-gamma-L-ornithyl-L-glutamate amidohydrolase
Also called: lysK (gene name)

Reaction:
- [amino group carrier protein]-C-terminal-gamma-(L-ornithyl)-L-glutamate + H2O = [amino group carrier protein]-C-terminal-L-glutamate + L-ornithine

Reactions in KEGG:
- LysW-L-ornithine + H2O <=> L-Ornithine + alpha-Aminoadipate carrier protein LysW (R10933)

Substrates:
- [amino group carrier protein]-C-terminal-gamma-(L-ornithyl)-L-glutamate; H2O

Products:
- [amino group carrier protein]-C-terminal-L-glutamate; L-ornithine

Pathways:
- Arginine biosynthesis (map00220)
- Metabolic pathways (map01100)

Comment:
- The enzyme participates in an L-arginine biosynthetic pathways in certain species of archaea and bacteria. In all cases known so far the enzyme also catalyses the activity of EC 3.5.1.130, [amino group carrier protein]-lysine hydrolase.

Orthologs:
- [amino group carrier protein]-lysine/ornithine hydrolase (lysK, argE, K05831)

History:
- EC 3.5.1.132 created 2019

References:
- Ouchi T et al. Lysine and arginine biosyntheses mediated by a common carrier protein in Sulfolobus. Nat Chem Biol 9:277-83 (2013) PMID:23434852
- Yoshida A et al. Lysine Biosynthesis of Thermococcus kodakarensis with the Capacity to Function as an Ornithine Biosynthetic System. J Biol Chem 291:21630-21643 (2016) PMID:27566549
